An enzyme

## Reaction
* putrescine + pyruvate = 4-aminobutanal + alanine

## Reactions in KEGG
* Putrescine + Pyruvate <=> 4-Aminobutyraldehyde + L-Alanine (R08714)

## Substrates
* putrescine; pyruvate

## Products
* 4-aminobutanal; alanine

## Pathways
* Arginine and proline metabolism (map00330)
* Metabolic pathways (map01100)

The enzyme described above: putrescine---pyruvate transaminase
EC 2.6.1.113
Class: Transferases > Transferring nitrogenous groups > Transaminases
Systematic name: putrescine:pyruvate aminotransferase
Also called: spuC (gene name)

## Comment
* A pyridoxal 5'-phosphate protein. The enzyme, studied in the bacterium Pseudomonas aeruginosa, participates in a putrescine degradation pathway. cf. EC 2.6.1.82, putrescine---2-oxoglutarate aminotransferase.

## Orthologs
* putrescine---pyruvate transaminase (spuC, K12256)

## History
* EC 2.6.1.113 created 2017

## References
* Lu CD et al. Functional analysis and regulation of the divergent spuABCDEFGH-spuI operons for polyamine uptake and utilization in Pseudomonas aeruginosa PAO1. J Bacteriol 184:3765-73 (2002) PMID:12081945
